RAPGEF3 (Rap guanine nucleotide exchange factor 3)
Homo sapiens, PhosphoSitePlus regulatory sites

Protein type: GEF; GEF, misc.
UniProt: O95398-3

Modified sites with a known effect (2):
- S108 phosphorylation: GLGVHSRsQVVGICQ | domain DEP | function: intracellular localization | note: GRK2-mediated inhibition of Rap1 activation, inhibits plasma membrane association | PMID 26929333
- K561 sumoylation: TKGQVLVkVNSAGDA | function: activity, induced; molecular association, regulation; protein conformation | protein binding: RAP2A (induced); RAP1A (induced) | note: heat-shocked mediated Rap GTPase activation, heat shock-induced activation of Rap small GTPases | PMID 38260470
